Left side:
- dihydroniloticin: CHEBI:231450; formula C30H50O3, charge 0; SMILES C[C@@H](C[C@@H](O)[C@@H]1OC1(C)C)[C@@H]1CC[C@]2(C)C3=CC[C@H]4C(C)(C)[C@@H](O)CC[C@]4(C)[C@H]3CC[C@@]12C
- 2 x reduced [NADPH--hemoprotein reductase]: GENERIC:11964; reactive part FMNH2 (CHEBI:57618)
- 2 x O2 [dioxygen]: CHEBI:15379; formula O2, charge 0; SMILES O=O
Right side:
- melianol: CHEBI:231451; formula C30H48O4, charge 0; SMILES CC1(C)O[C@H]1[C@H]1C[C@@H]([C@@H]2CC[C@]3(C)C4=CC[C@H]5C(C)(C)[C@@H](O)CC[C@]5(C)[C@H]4CC[C@@]23C)C(O)O1
- 2 x oxidized [NADPH--hemoprotein reductase]: GENERIC:11965; reactive part FMN (CHEBI:58210)
- 2 x H(+) [hydron]: CHEBI:15378; formula H, charge 1; SMILES [H+]
- 3 x H2O [water]: CHEBI:15377; formula H2O, charge 0; SMILES O
Reaction SMILES (left to right): [H][C@]12CC[C@@]3(C)[C@]([H])([C@@H](C)C[C@@H](O)[C@@H]4OC4(C)C)CC[C@]3(C)C1=CC[C@@]1([H])C(C)(C)[C@@H](O)CC[C@]21C.CC1=C(C)C=C2C(=C1)NC1=C(NC(=O)NC1=O)N2C[C@H](O)[C@H](O)[C@H](O)COP(=O)([O-])[O-].CC1=C(C)C=C2C(=C1)NC1=C(NC(=O)NC1=O)N2C[C@H](O)[C@H](O)[C@H](O)COP(=O)([O-])[O-].O=O.O=O>>[H][C@]12CC[C@@]3(C)[C@]([H])([C@@H]4C[C@H]([C@@H]5OC5(C)C)OC4O)CC[C@]3(C)C1=CC[C@@]1([H])C(C)(C)[C@@H](O)CC[C@]21C.CC1=C(C)C=C2C(=C1)/N=C1/C(=O)[N-]C(=O)N=C1N2C[C@H](O)[C@H](O)[C@H](O)COP(=O)([O-])[O-].CC1=C(C)C=C2C(=C1)/N=C1/C(=O)[N-]C(=O)N=C1N2C[C@H](O)[C@H](O)[C@H](O)COP(=O)([O-])[O-].[H]O[H].[H]O[H].[H]O[H].[H+].[H+]
Status: approved, chemically balanced.

Enzymes curated in Swiss-Prot (4 proteins, 4 organisms):
- Ailanthus altissima (Tree-of-heaven) (Toxicodendron altissimum): CYP71BQ17, Melianol synthase CYP71BQ17 (P0DXI4; physiological direction left-to-right; experimental; PMID:36082289)
- Citrus sinensis (Sweet orange) (Citrus aurantium var. sinensis): CYP71BQ4, Melianol synthase CYP71BQ4 (A0A067F4I6; physiological direction left-to-right; experimental; PMID:31371503)
- Melia azedarach (Chinaberry tree): CYP71BQ5, Melianol synthase CYP71BQ5 (A0A5B8NEF2; physiological direction left-to-right; experimental; PMID:31371503)
- Azadirachta indica (Neem tree) (Melia azadirachta): CYP71BQ5, Melianol synthase CYP71BQ5 (A0A7G9U7M0; physiological direction left-to-right; by similarity)

Literature: PMID:31371503, PMID:36082289

These participants make up RHEA:80283: dihydroniloticin + 2 reduced [NADPH--hemoprotein reductase] + 2 O2 = melianol + 2 oxidized [NADPH--hemoprotein reductase] + 3 H2O + 2 H(+)
